MFS transporter, MCT family, riboflavin transporter
KEGG ortholog K28816
Symbol: MCH5
